ADP-L-glycero-beta-D-manno-heptose biosynthesis in Polynucleobacter necessarius subsp. necessarius (strain STIR1)

Class: Nucleotide-sugar biosynthesis

Sub-pathway: ADP-L-glycero-beta-D-manno-heptose from D-glycero-beta-D-manno-heptose 7-phosphate
Step 4 of 4: ADP-L-glycero-D-manno-heptose-6-epimerase, gene hldD (Pnec_1303), UniProt B1XVP6, EC 5.1.3.20
  ADP-D-glycero-beta-D-manno-heptose = ADP-L-glycero-beta-D-manno-heptose [RHEA:17577]
  Cofactors: NADP(+)
  Function: Catalyzes the interconversion between ADP-D-glycero-beta-D-manno-heptose and ADP-L-glycero-beta-D-manno-heptose via an epimerization at carbon 6 of the heptose.
  Evidence for the pathway: by sequence model
